Organism: Escherichia coli K-12 MG1655
Source: RegulonDB 14.5
Location: 1958520-1959846, reverse strand
Promoter sequences: the transcription start is the capital letter

Genes in order:
1. yecM (b1875): putative metal-binding enzyme YecM
2. cutC (b1874): PF03932 family protein CutC

Transcription units:
- yecM, cutC; ends at a mapped terminator. Weak evidence, PMID 25030700.

Operon: yecM-cutC
